EC 1.1.1.352: 5'-hydroxyaverantin dehydrogenase (BRENDA)
Synonyms: AdhA, alcohol dehydrogenase, HAVN dehydrogenase
BRENDA pathways: aflatoxin biosynthesis
MetaCyc pathways: (1'S,5'S)-averufin biosynthesis

Protein:
- Aspergillus parasiticus, Aspergillus parasiticus NIAH-26, Levilactobacillus brevis, Levilactobacillus brevis IFO 12005 [Sakuno 2003, Sakuno 2008, Sakuno 2000]
- aflH (P87017); Aspergillus parasiticus, Aspergillus parasiticus SRRC 2043, Aspergillus parasiticus SU-1 [Chang 2000]

Natural substrates and products:
- 5'-hydroxyaverantin + NAD+ -> 5'-oxoaverantin + NADH + H+; Aspergillus parasiticus, Aspergillus parasiticus NIAH-26 [Sakuno 2003]
- 5'-hydroxyaverantin + NADP+ => 5'-oxoaverantin + NADPH + H+; Levilactobacillus brevis, Levilactobacillus brevis IFO 12005 [Sakuno 2008]

Substrates and products:
- no activity with NAD+; Levilactobacillus brevis, Levilactobacillus brevis IFO 12005 [Sakuno 2008]
- (1'S,5'S)-hydroxyaverantin + NAD+ -> 5'-oxoaverantin + NADH + H+; Aspergillus parasiticus, Aspergillus parasiticus NIAH-26 [Sakuno 2000]
- 5'-hydroxyaverantin + NAD(P)+ -> 5'-oxoaverantin + NAD(P)H + H+; Aspergillus parasiticus, Aspergillus parasiticus SU-1, Aspergillus parasiticus SRRC 2043 [Chang 2000]

Cofactors:
- NAD+; Aspergillus parasiticus [Sakuno 2000]
- NAD+ (required for activity); Aspergillus parasiticus [Sakuno 2003]
- NADP+ (no activity with NAD+); Levilactobacillus brevis [Sakuno 2008]

Inhibitors (-):
- 4,6-dihydroxy-5-methoxy-6a-methylcyclohexa[de]indano-[7,6-e]cyclopenta[c]2H-pyran-1,9-dione (TAEMC161, specific inhibitor); Aspergillus parasiticus [Sakuno 2000]

IC50:
- 0.25 mM for 4,6-dihydroxy-5-methoxy-6a-methylcyclohexa[de]indano-[7,6-e]cyclopenta[c]2H-pyran-1,9-dione (in 50 mM Tris-HCl buffer (pH 8.5), at 33°C); Aspergillus parasiticus [Sakuno 2000]

KM:
- 0.0426 mM for 5'-hydroxyaverantin (in 30 mM potassium phosphate buffer (pH 7.5), at 37°C); Levilactobacillus brevis [Sakuno 2008]
- 0.083 mM for 5'-hydroxyaverantin (in 60 mM potassium phosphate buffer (pH 7.5), at 30°C); Aspergillus parasiticus [Sakuno 2003]

Specific activity:
- 0.000032 µmol/min/mg (crude enzyme, in 60 mM potassium phosphate buffer (pH 7.5), at 30°C); Aspergillus parasiticus [Sakuno 2003]
- 0.00613 µmol/min/mg (cell extract, at pH 7.5 and 37°C); Levilactobacillus brevis [Sakuno 2008]
- 0.0222 µmol/min/mg (after 694fold purification, in 60 mM potassium phosphate buffer (pH 7.5), at 30°C); Aspergillus parasiticus [Sakuno 2003]
- 0.552 µmol/min/mg (after 90fold purification, at pH 7.5 and 37°C); Levilactobacillus brevis [Sakuno 2008]

Localisation:
- cytosol; Aspergillus parasiticus [Sakuno 2003, Sakuno 2000]

Source tissue:
- mycelium; Aspergillus parasiticus [Chang 2000, Sakuno 2003, Sakuno 2000]

Subunits:
- homodimer (2 * 28000, SDS-PAGE); Aspergillus parasiticus [Sakuno 2003]
- homodimer (2 * 29600, calculated from amino acid sequence); Aspergillus parasiticus [Sakuno 2003]
- homotrimer (3 * 25873, calculated from amino acid sequence); Levilactobacillus brevis [Sakuno 2008]
- homotrimer (3 * 25918 MALDI TOF mass spectrometry); Levilactobacillus brevis [Sakuno 2008]
- homotrimer (3 * 33000, SDS-PAGE); Levilactobacillus brevis [Sakuno 2008]

Molecular weight:
- 100000 Da (gel filtration); Levilactobacillus brevis [Sakuno 2008]
- 25873 Da (3 * 25873, calculated from amino acid sequence); Levilactobacillus brevis [Sakuno 2008]
- 25918 Da (3 * 25918 MALDI TOF mass spectrometry); Levilactobacillus brevis [Sakuno 2008]
- 28000 Da (2 * 28000, SDS-PAGE); Aspergillus parasiticus [Sakuno 2003]
- 29600 Da (2 * 29600, calculated from amino acid sequence); Aspergillus parasiticus [Sakuno 2003]
- 33000 Da (3 * 33000, SDS-PAGE); Levilactobacillus brevis [Sakuno 2008]
- 60000 Da (gel filtration); Aspergillus parasiticus [Sakuno 2003]

pH optimum:
- 7-8 (no activity is detected above pH 9.0); Levilactobacillus brevis [Sakuno 2008]
- 7.5-8.5; Aspergillus parasiticus [Sakuno 2003]

Temperature optimum:
- 30-35 °C; Aspergillus parasiticus [Sakuno 2003]
- 40-55 °C; Levilactobacillus brevis [Sakuno 2008]

Temperature range:
- 20-40 °C; Aspergillus parasiticus [Sakuno 2003]

Purification:
- ammonium sulfate precipitation, butyl-Toyopearl 650 M column chromatography; Aspergillus parasiticus [Sakuno 2000]
- ammonium sulfate precipitation, DE 52 column chromatography, butyl Toyopearl column chromatography, hydroxyapatite column chromatography, Mono Q column chromatography, Resource Q column chromatography, and Superdex 200 gel filtration; Aspergillus parasiticus [Sakuno 2003]
- DEAE Sepharose CL-6B column chromatography, phenyl Sepharose column chromatography, Mono Q column chromatography, and Sephacryl S-300 gel filtration; Levilactobacillus brevis [Sakuno 2008]

Names used:
- AdhA; Aspergillus parasiticus [Chang 2000, Sakuno 2003]
- alcohol dehydrogenase; Levilactobacillus brevis [Sakuno 2008]
- HAVN dehydrogenase; Aspergillus parasiticus, Levilactobacillus brevis [Sakuno 2003, Sakuno 2008, Sakuno 2000]

References:
[Chang 2000] Chang, P.K.; Yu, J.; Ehrlich, K.C.; Boue, S.M.; Montalbano, B.G.; Bhatnagar, D.; Cleveland, T.E. adhA in Aspergillus parasiticus is involved in conversion of 5-hydroxyaverantin to averufin (2000), Appl. Environ. Microbiol., 66, 4715-4719.
[Sakuno 2003] Sakuno, E.; Yabe, K.; Nakajima, H. Involvement of two cytosolic enzymes and a novel intermediate, 5-oxoaverantin, in the pathway from 5-hydroxyaverantin to averufin in aflatoxin biosynthesis (2003), Appl. Environ. Microbiol., 69, 6418-6426.
[Sakuno 2008] Sakuno, E.; Kameyama, M.; Nakajima, H.; Yabe, K. Purification and gene cloning of a dehydrogenase from Lactobacillus brevis that catalyzes a reaction involved in aflatoxin biosynthesis (2008), Biosci. Biotechnol. Biochem., 72, 724-734.
[Sakuno 2000] Sakuno, E.; Yabe, K.; Hamasaki, T.; Nakajima, H. A new inhibitor of 5-hydroxyaverantin dehydrogenase, an enzyme involved in aflatoxin biosynthesis, from Trichoderma hamatum (2000), J. Nat. Prod., 63, 1677-1678.